# COP9 signalosome complex
Organism: Schizosaccharomyces pombe 972h-
Complex Portal accession: CPX-26539
Also called: COP9/signalosome; CSN complex

Essential regulator of the ubiquitin (Ubl) conjugation pathway by mediating the deneddylation of the cullin subunits of SCF-type E3 ligase complexes.

Gene Ontology: deNEDDylase activity (GO:0019784); COP9 signalosome (GO:0008180)

Components:
zinc(2+) (CHEBI:29105)
csn4 (COP9 signalosome complex subunit 4, UniProt O13895)
csn1 (COP9 signalosome complex subunit 1, UniProt O94308)
csn5 (COP9 signalosome complex subunit 5, UniProt O94454)
csn2 (COP9 signalosome complex subunit 2, UniProt Q9HFR0)
csn3 (COP9 signalosome complex subunit 3, UniProt Q9UT51)
csn71 (COP9 signalosome complex subunit 7, UniProt Q9UUJ7)

EC: 3.4
Evidence: biological system reconstruction evidence based on inference from background scientific knowledge used in manual assertion (ECO:0005547)
References: PMID 12718879